tremortin
Homo sapiens, Comparative Toxicogenomics Database, MeSH C003626

Tremortin results in increased expression of protein:
- ARMCX3, ASNS, C4A, CYP51A1, TSLIG3A, GARS1, GFPT1, HK2, LOX, PLIN2, S100P, SEC24D, SLC7A1, SQSTM1, SRPRB, ST6GAL1, WARS1, XPOT (PMID 39638853)

Tremortin results in decreased expression of protein:
- BCAM, CD74, CHID1, FADS2, FDFT1, HSPB1, LAMA5, MKI67, MSMO1, NEU1, PEG10, PTK7, SLC1A4, SPTLC3, SUN2, TCAF1, TOP2A (PMID 39638853)

Effects on cell and tissue processes:
- 1,2-bis(2-aminophenoxy)ethane N,N,N',N'-tetraacetic acid acetoxymethyl ester inhibits the reaction [tremortin results in increased reactive oxygen species biosynthetic process], in Neutrophils (PMID 29037868)
- Cyclosporine inhibits the reaction [tremortin results in increased reactive oxygen species biosynthetic process], in Neutrophils (PMID 29037868)
- pyrazolanthrone inhibits the reaction [tremortin results in increased reactive oxygen species biosynthetic process], in Neutrophils (PMID 29037868)
- SB 203580 inhibits the reaction [tremortin results in increased reactive oxygen species biosynthetic process], in Neutrophils (PMID 29037868)
- Tacrolimus inhibits the reaction [tremortin results in increased reactive oxygen species biosynthetic process], in Neutrophils (PMID 29037868)
- tremortin results in increased reactive oxygen species biosynthetic process, in Neutrophils (PMID 29037868)
- U 0126 inhibits the reaction [tremortin results in increased reactive oxygen species biosynthetic process], in Neutrophils (PMID 29037868)
- Vitamin E inhibits the reaction [tremortin results in increased reactive oxygen species biosynthetic process], in Neutrophils (PMID 29037868)
